# Butaperazine maleate (USAN)
KEGG drug D02643

## Properties
- Formula: C24H31N3OS. (C4H4O4)2
- Exact mass: 641.2407
- Mol weight: 641.73

## Efficacy
- Antipsychotic

## Class
- Neuropsychiatric agent
- DG03200  Antipsychotic agent
- DG01905  Phenothiazine antipsychotics

## Classification
- Anatomical Therapeutic Chemical (ATC) classification > N NERVOUS SYSTEM > N05 PSYCHOLEPTICS > N05A ANTIPSYCHOTICS > N05AB Phenothiazines with piperazine structure > N05AB09 Butaperazine
- Drug groups > Neuropsychiatric agent > DG03200  Antipsychotic agent > DG01905  Phenothiazine antipsychotics > DG00880  Butaperazine

## Comment
- Phenothiazine derivative
- ATC code: N05AB09
- Chemical structure group: DG00880

## Cross-references
- CAS: 1063-55-4
- PubChem: 17396813
- LigandBox: D02643
- J-GLOBAL: J349.668F
